Organism: Staphylococcaceae
Source: RegPrecise 3
Regulator type: Transcription factor
Regulation mode: repressor
Genomes: Staphylococcus aureus subsp. aureus N315 (8 genes); Staphylococcus epidermidis ATCC 12228 (8 genes); Staphylococcus haemolyticus JCSC1435 (10 genes); Staphylococcus saprophyticus subsp. saprophyticus ATCC 15305 (9 genes); Staphylococcus carnosus subsp. carnosus TM300 (7 genes); Macrococcus caseolyticus JCSC5402 (10 genes); Staphylococcus capitis SK14 (10 genes)
Most common sites: ATTAATACCTGGTATTAAA, ATTAATATTAAGTAATAAT, TTTAAGACTTGGTACTAAA, ATTTATAGTAAGTAATAAT, TTTATTATCAGGTACTAAA, TTTATTAAAAAGTCATAAT

Regulated gene orthologs, most conserved first:
- fabH (3-oxoacyl-[acyl-carrier-protein] synthase III): 7 of 7 genomes (SA0842, SE0677, SH1973, SSP1798, Sca_0584, MCCL_0603, STACA0001_0149)
- fabF (3-oxoacyl-[acyl-carrier-protein] synthase II): 7 of 7 genomes (SA0843, SE0678, SH1972, SSP1797, Sca_0585, MCCL_0604, STACA0001_0148)
- fapR (transcriptional regulator of fatty acid biosynthesis): 7 of 7 genomes (SA1071, SE0903, SH1686, SSP1541, Sca_0851, MCCL_0813, STACA0001_2225)
- plsX (fatty acid/phospholipid synthesis protein PlsX): 7 of 7 genomes (SA1072, SE0904, SH1685, SSP1540, Sca_0852, MCCL_0814, STACA0001_2226)
- fabD (malonyl CoA-acyl carrier protein transacylase): 7 of 7 genomes (SA1073, SE0905, SH1684, SSP1539, Sca_0853, MCCL_0815, STACA0001_2227)
- fabG (3-oxoacyl-(acyl-carrier protein) reductase): 7 of 7 genomes (SA1074, SE0906, SH1683, SSP1538, Sca_0854, MCCL_0816, STACA0001_2228)
- perR (peroxide-responsive repressor PerR): 6 of 7 genomes (SA1678, SE1545, SH1102, SSP0932, Sca_1434, STACA0001_1914)
- fabI (enoyl-(acyl carrier protein) reductase): 5 of 7 genomes (SA0869, SE0712, SH1947, MCCL_0625, STACA0001_0124)
- accB (acetyl-CoA carboxylase biotin carboxyl carrier subunit): 3 of 7 genomes (SH1388, MCCL_1173, STACA0001_1765)
- accC (biotin carboxylase subunit of acetyl-CoA carboxylase): 3 of 7 genomes (SH1389, MCCL_1172, STACA0001_1764)
- scoA (succinyl-CoA:3-ketoacid-coenzyme A transferase subunit A): 1 of 7 genomes (SSP2200)
- scoB (succinyl-CoA:3-ketoacid-coenzyme A transferase subunit B): 1 of 7 genomes (SSP2199)
- desA (Omega-6 fatty acid desaturase): 1 of 7 genomes (MCCL_0154)

Regulog: FapR - Staphylococcaceae
Biological process: Fatty acid biosynthesis
Effector: Malonyl-CoA; Malonyl-ACP
Regulator family: FapR
